Significant signaling pathway networks mined from pituitary adenoma comparative dataset
Signaling pathway networks mined from human pituitary adenoma proteomics data. Xianquan Zhan, et al. BMC Med Genomics. 2010;3:13-13. PMC2884164, Figure 5

Significant signaling pathway networks mined from pituitary adenoma comparative dataset. Significant signaling pathway networks that are involved in human pituitary adenoma differentially expressed proteins and that function in (A) cancer, endocrine-system development and function, organ morphology (Network 7); (B) lipid metabolism, molecular transport, smallmolecule biochemistry (Network 8); and (C) hematological-system development and function, tissue morphology, hematological disease (Network 9). An orange solid edge denotes a direct relationship between two nodes (molecules: proteins; genes). A black unsolid edge denotes an indirect relationship between two nodes (molecules: proteins; genes). A red node denotes an up-regulated protein, and a green node denotes a down-regulated protein in our studies [,], with different color levels that reflect the fold-change of protein differential expression (Additional file , Table S2). The various shapes of nodes denote the different functions (Additional file , Table S2). A duplicated shape means this node contains multiple components. A curved line means intracellular translocation; A curved arrow means extracellular translocation.

Possible Homo sapiens genes, matched automatically to the figure's text: MYCL, PPID, TGM2, KL
